OptFlux repository model iFap484: Riboflavin Metabolism
Organism: Faecalibacterium prausnitzii
1 reaction and 1 gene.

1. riboflavin kinase (RBFK), EC 2.7.1.26
   ATP_C10H16N5O13P3 + Riboflavin_C17H20N4O6 → ADP_C10H15N5O10P2 + H+ + FMN_C17H21N4O9P  (cytosol)
   Genes: FAEPRAA2165_01841